Heterotrimeric GPCR signaling pathway (through G alpha i and pertussis toxin) ( GPCR signaling (pertussis toxin) ) (part 6 of 13)
Source: INOH, through Pathway Commons. Organism: Homo sapiens.
Pathway Commons derived these pairs by rule from the database's reactions. Any PMIDs belong to those reactions, and may not test the pair. Where INOH names a whole class, such as kinases, every member is listed, tested or not.

Network:
- Found in complexes with one another: DRD5, PRLH [PMID 14734786].
- Found in complexes with one another: DRD5, PYY [PMID 14734786].
- Found in complexes with one another: DRD5, SCT [PMID 14734786].
- Found in complexes with one another: DRD5, SHH [PMID 14734786].
- Found in complexes with one another: DRD5, SST [PMID 14734786].
- Found in complexes with one another: DRD5, TAC1 [PMID 14734786].
- Found in complexes with one another: DRD5, TAC3 [PMID 14734786].
- Found in complexes with one another: DRD5, TGFA [PMID 14734786].
- Found in complexes with one another: DRD5, TGFB1 [PMID 14734786].
- Found in complexes with one another: DRD5, TGFB2 [PMID 14734786].
- Found in complexes with one another: DRD5, TGFB3 [PMID 14734786].
- Found in complexes with one another: DRD5, THPO [PMID 14734786].
- Found in complexes with one another: DRD5, TNF [PMID 14734786].
- Found in complexes with one another: DRD5, TNFSF10 [PMID 14734786].
- Found in complexes with one another: DRD5, TRH [PMID 14734786].
- Found in complexes with one another: DRD5, TSHB [PMID 14734786].
- Found in complexes with one another: DRD5, TXLNA [PMID 14734786].
- Found in complexes with one another: DRD5, VEGFA [PMID 14734786].
- Found in complexes with one another: DRD5, VEGFB [PMID 14734786].
- Found in complexes with one another: DRD5, VEGFC [PMID 14734786].
- Found in complexes with one another: DRD5, VEGFD [PMID 14734786].
- Found in complexes with one another: DRD5, VIP [PMID 14734786].
- Found in complexes with one another: DRD5, WNT1 [PMID 14734786].
- Found in complexes with one another: DRD5, WNT10A [PMID 14734786].
- Found in complexes with one another: DRD5, WNT10B [PMID 14734786].
- Found in complexes with one another: DRD5, WNT11 [PMID 14734786].
- Found in complexes with one another: DRD5, WNT16 [PMID 14734786].
- Found in complexes with one another: DRD5, WNT2 [PMID 14734786].
- Found in complexes with one another: DRD5, WNT2B [PMID 14734786].
- Found in complexes with one another: DRD5, WNT3 [PMID 14734786].
- Found in complexes with one another: DRD5, WNT3A [PMID 14734786].
- Found in complexes with one another: DRD5, WNT4 [PMID 14734786].
- Found in complexes with one another: DRD5, WNT5A [PMID 14734786].
- Found in complexes with one another: DRD5, WNT5B [PMID 14734786].
- Found in complexes with one another: DRD5, WNT6 [PMID 14734786].
- Found in complexes with one another: DRD5, WNT7A [PMID 14734786].
- Found in complexes with one another: DRD5, WNT7B [PMID 14734786].
- Found in complexes with one another: DRD5, WNT8A [PMID 14734786].
- Found in complexes with one another: DRD5, WNT8B [PMID 14734786].
- Found in complexes with one another: DRD5, WNT9A [PMID 14734786].
- Found in complexes with one another: DRD5, WNT9B [PMID 14734786].
- Found in complexes with one another: FZD1, GNAI1, GNB3, GNGT2 [PMID 14734786].
- Found in complexes with one another: FZD1, GNAI2, GNB5 [PMID 14734786].
- Found in complexes with one another: AGT, FZD1 [PMID 14734786].
- Found in complexes with one another: AREG, FZD1 [PMID 14734786].
- Found in complexes with one another: AVP, FZD1 [PMID 14734786].
- Found in complexes with one another: BDNF, FZD1 [PMID 14734786].
- Found in complexes with one another: BMP10, FZD1 [PMID 14734786].
- Found in complexes with one another: BMP15, FZD1 [PMID 14734786].
- Found in complexes with one another: BMP2, FZD1 [PMID 14734786].
- Found in complexes with one another: BMP3, FZD1 [PMID 14734786].
- Found in complexes with one another: BMP4, FZD1 [PMID 14734786].
- Found in complexes with one another: BMP5, FZD1 [PMID 14734786].
- Found in complexes with one another: BMP6, FZD1 [PMID 14734786].
- Found in complexes with one another: BMP7, FZD1 [PMID 14734786].
- Found in complexes with one another: BMP8B, FZD1 [PMID 14734786].
- Found in complexes with one another: BTC, FZD1 [PMID 14734786].
- Found in complexes with one another: CALCA, FZD1 [PMID 14734786].
- Found in complexes with one another: CALCB, FZD1 [PMID 14734786].
- Found in complexes with one another: CCK, FZD1 [PMID 14734786].
- Found in complexes with one another: CD40LG, FZD1 [PMID 14734786].
- Found in complexes with one another: CD80, FZD1 [PMID 14734786].
- Found in complexes with one another: CD86, FZD1 [PMID 14734786].
- Found in complexes with one another: CGA, FZD1 [PMID 14734786].
- Found in complexes with one another: CRH, FZD1 [PMID 14734786].
- Found in complexes with one another: CSF2, FZD1 [PMID 14734786].
- Found in complexes with one another: CSF3, FZD1 [PMID 14734786].
- Found in complexes with one another: CXCL8, FZD1 [PMID 14734786].
- Found in complexes with one another: DBI, FZD1 [PMID 14734786].
- Found in complexes with one another: DHH, FZD1 [PMID 14734786].
- Found in complexes with one another: DLL1, FZD1 [PMID 14734786].
- Found in complexes with one another: DLL3, FZD1 [PMID 14734786].
- Found in complexes with one another: DLL4, FZD1 [PMID 14734786].
- Found in complexes with one another: EDN1, FZD1 [PMID 14734786].
- Found in complexes with one another: EDN2, FZD1 [PMID 14734786].
- Found in complexes with one another: EDN3, FZD1 [PMID 14734786].
- Found in complexes with one another: EGF, FZD1 [PMID 14734786].
- Found in complexes with one another: EPO, FZD1 [PMID 14734786].
- Found in complexes with one another: EREG, FZD1 [PMID 14734786].
- Found in complexes with one another: FASLG, FZD1 [PMID 14734786].
- Found in complexes with one another: FGF1, FZD1 [PMID 14734786].
- Found in complexes with one another: FGF10, FZD1 [PMID 14734786].
- Found in complexes with one another: FGF11, FZD1 [PMID 14734786].
- Found in complexes with one another: FGF13, FZD1 [PMID 14734786].
- Found in complexes with one another: FGF14, FZD1 [PMID 14734786].
- Found in complexes with one another: FGF16, FZD1 [PMID 14734786].
- Found in complexes with one another: FGF17, FZD1 [PMID 14734786].
- Found in complexes with one another: FGF18, FZD1 [PMID 14734786].
- Found in complexes with one another: FGF19, FZD1 [PMID 14734786].
- Found in complexes with one another: FGF2, FZD1 [PMID 14734786].
- Found in complexes with one another: FGF20, FZD1 [PMID 14734786].
- Found in complexes with one another: FGF21, FZD1 [PMID 14734786].
- Found in complexes with one another: FGF22, FZD1 [PMID 14734786].
- Found in complexes with one another: FGF23, FZD1 [PMID 14734786].
- Found in complexes with one another: FGF3, FZD1 [PMID 14734786].
- Found in complexes with one another: FGF4, FZD1 [PMID 14734786].
- Found in complexes with one another: FGF5, FZD1 [PMID 14734786].
- Found in complexes with one another: FGF6, FZD1 [PMID 14734786].
- Found in complexes with one another: FGF7, FZD1 [PMID 14734786].
- Found in complexes with one another: FGF8, FZD1 [PMID 14734786].
- Found in complexes with one another: FGF9, FZD1 [PMID 14734786].
- Found in complexes with one another: FSHB, FZD1 [PMID 14734786].
- Found in complexes with one another: FZD1, GAL [PMID 14734786].
- Found in complexes with one another: FZD1, GAST [PMID 14734786].
- Found in complexes with one another: FZD1, GCG [PMID 14734786].
- Found in complexes with one another: FZD1, GDF10 [PMID 14734786].
- Found in complexes with one another: FZD1, GDF11 [PMID 14734786].
- Found in complexes with one another: FZD1, GDF2 [PMID 14734786].
- Found in complexes with one another: FZD1, GDF3 [PMID 14734786].
- Found in complexes with one another: FZD1, GDF5 [PMID 14734786].
- Found in complexes with one another: FZD1, GDF6 [PMID 14734786].
- Found in complexes with one another: FZD1, GDF7 [PMID 14734786].
- Found in complexes with one another: FZD1, GDF9 [PMID 14734786].
- Found in complexes with one another: FZD1, GDNF [PMID 14734786].
- Found in complexes with one another: FZD1, GH1 [PMID 14734786].
- Found in complexes with one another: FZD1, GHRH [PMID 14734786].
- Found in complexes with one another: FZD1, GIP [PMID 14734786].
- Found in complexes with one another: FZD1, GNRH1 [PMID 14734786].
- Found in complexes with one another: FZD1, GRP [PMID 14734786].
- Found in complexes with one another: FZD1, HBEGF [PMID 14734786].
- Found in complexes with one another: FZD1, HGF [PMID 14734786].
- Found in complexes with one another: FZD1, IFNA1 [PMID 14734786].
- Found in complexes with one another: FZD1, IFNA10 [PMID 14734786].
- Found in complexes with one another: FZD1, IFNA13 [PMID 14734786].
- Found in complexes with one another: FZD1, IFNA14 [PMID 14734786].
- Found in complexes with one another: FZD1, IFNA16 [PMID 14734786].
- Found in complexes with one another: FZD1, IFNA17 [PMID 14734786].
- Found in complexes with one another: FZD1, IFNA2 [PMID 14734786].
- Found in complexes with one another: FZD1, IFNA21 [PMID 14734786].
- Found in complexes with one another: FZD1, IFNA4 [PMID 14734786].
- Found in complexes with one another: FZD1, IFNA5 [PMID 14734786].
- Found in complexes with one another: FZD1, IFNA6 [PMID 14734786].
- Found in complexes with one another: FZD1, IFNA7 [PMID 14734786].
- Found in complexes with one another: FZD1, IFNA8 [PMID 14734786].
- Found in complexes with one another: FZD1, IFNB1 [PMID 14734786].
- Found in complexes with one another: FZD1, IFNG [PMID 14734786].
- Found in complexes with one another: FZD1, IFNW1 [PMID 14734786].
- Found in complexes with one another: FZD1, IGF1 [PMID 14734786].
- Found in complexes with one another: FZD1, IGF2 [PMID 14734786].
- Found in complexes with one another: FZD1, IHH [PMID 14734786].
- Found in complexes with one another: FZD1, IL10 [PMID 14734786].
- Found in complexes with one another: FZD1, IL11 [PMID 14734786].
- Found in complexes with one another: FZD1, IL12A [PMID 14734786].
- Found in complexes with one another: FZD1, IL12B [PMID 14734786].
- Found in complexes with one another: FZD1, IL13 [PMID 14734786].
- Found in complexes with one another: FZD1, IL15 [PMID 14734786].
- Found in complexes with one another: FZD1, IL16 [PMID 14734786].
- Found in complexes with one another: FZD1, IL17A [PMID 14734786].
- Found in complexes with one another: FZD1, IL18 [PMID 14734786].
- Found in complexes with one another: FZD1, IL1A [PMID 14734786].
- Found in complexes with one another: FZD1, IL1B [PMID 14734786].
- Found in complexes with one another: FZD1, IL3 [PMID 14734786].
- Found in complexes with one another: FZD1, IL4 [PMID 14734786].
- Found in complexes with one another: FZD1, IL5 [PMID 14734786].
- Found in complexes with one another: FZD1, IL6 [PMID 14734786].
- Found in complexes with one another: FZD1, IL7 [PMID 14734786].
- Found in complexes with one another: FZD1, IL9 [PMID 14734786].
- Found in complexes with one another: FZD1, INHA [PMID 14734786].
- Found in complexes with one another: FZD1, INHBA [PMID 14734786].
- Found in complexes with one another: FZD1, INHBB [PMID 14734786].
- Found in complexes with one another: FZD1, INHBC [PMID 14734786].
- Found in complexes with one another: FZD1, INHBE [PMID 14734786].
- Found in complexes with one another: FZD1, INS [PMID 14734786].
- Found in complexes with one another: FZD1, JAG1 [PMID 14734786].
- Found in complexes with one another: FZD1, JAG2 [PMID 14734786].
- Found in complexes with one another: FZD1, KITLG [PMID 14734786].
- Found in complexes with one another: FZD1, KNG1 [PMID 14734786].
- Found in complexes with one another: FZD1, LEP [PMID 14734786].
- Found in complexes with one another: FZD1, LHB [PMID 14734786].
- Found in complexes with one another: FZD1, LIF [PMID 14734786].
- Found in complexes with one another: FZD1, LTA [PMID 14734786].
- Found in complexes with one another: FZD1, MLN [PMID 14734786].
- Found in complexes with one another: FZD1, MSTN [PMID 14734786].
- Found in complexes with one another: FZD1, NDP [PMID 14734786].
- Found in complexes with one another: FZD1, NGF [PMID 14734786].
- Found in complexes with one another: FZD1, NODAL [PMID 14734786].
- Found in complexes with one another: FZD1, NPPA [PMID 14734786].
- Found in complexes with one another: FZD1, NPY [PMID 14734786].
- Found in complexes with one another: FZD1, NRG1 [PMID 14734786].
- Found in complexes with one another: FZD1, NRG2 [PMID 14734786].
- Found in complexes with one another: FZD1, NRG3 [PMID 14734786].
- Found in complexes with one another: FZD1, NRG4 [PMID 14734786].
- Found in complexes with one another: FZD1, NTF3 [PMID 14734786].
- Found in complexes with one another: FZD1, NTF4 [PMID 14734786].
- Found in complexes with one another: FZD1, OXT [PMID 14734786].
- Found in complexes with one another: FZD1, PDGFA [PMID 14734786].
- Found in complexes with one another: FZD1, PDGFB [PMID 14734786].
- Found in complexes with one another: FZD1, POMC [PMID 14734786].
- Found in complexes with one another: FZD1, PPY [PMID 14734786].
- Found in complexes with one another: FZD1, PRL [PMID 14734786].
- Found in complexes with one another: FZD1, PRLH [PMID 14734786].
- Found in complexes with one another: FZD1, PYY [PMID 14734786].
- Found in complexes with one another: FZD1, SCT [PMID 14734786].
- Found in complexes with one another: FZD1, SHH [PMID 14734786].
- Found in complexes with one another: FZD1, SST [PMID 14734786].
- Found in complexes with one another: FZD1, TAC1 [PMID 14734786].
- Found in complexes with one another: FZD1, TAC3 [PMID 14734786].
- Found in complexes with one another: FZD1, TGFA [PMID 14734786].
- Found in complexes with one another: FZD1, TGFB1 [PMID 14734786].
- Found in complexes with one another: FZD1, TGFB2 [PMID 14734786].
- Found in complexes with one another: FZD1, TGFB3 [PMID 14734786].
- Found in complexes with one another: FZD1, THPO [PMID 14734786].
- Found in complexes with one another: FZD1, TNF [PMID 14734786].
- Found in complexes with one another: FZD1, TNFSF10 [PMID 14734786].
- Found in complexes with one another: FZD1, TRH [PMID 14734786].
- Found in complexes with one another: FZD1, TSHB [PMID 14734786].
- Found in complexes with one another: FZD1, TXLNA [PMID 14734786].
- Found in complexes with one another: FZD1, VEGFA [PMID 14734786].
- Found in complexes with one another: FZD1, VEGFB [PMID 14734786].
- Found in complexes with one another: FZD1, VEGFC [PMID 14734786].
- Found in complexes with one another: FZD1, VEGFD [PMID 14734786].
- Found in complexes with one another: FZD1, VIP [PMID 14734786].
- Found in complexes with one another: FZD1, WNT1 [PMID 14734786].
- Found in complexes with one another: FZD1, WNT10A [PMID 14734786].
- Found in complexes with one another: FZD1, WNT10B [PMID 14734786].
- Found in complexes with one another: FZD1, WNT11 [PMID 14734786].
- Found in complexes with one another: FZD1, WNT16 [PMID 14734786].
- Found in complexes with one another: FZD1, WNT2 [PMID 14734786].
- Found in complexes with one another: FZD1, WNT2B [PMID 14734786].
- Found in complexes with one another: FZD1, WNT3 [PMID 14734786].
- Found in complexes with one another: FZD1, WNT3A [PMID 14734786].
- Found in complexes with one another: FZD1, WNT4 [PMID 14734786].
- Found in complexes with one another: FZD1, WNT5A [PMID 14734786].
- Found in complexes with one another: FZD1, WNT5B [PMID 14734786].
- Found in complexes with one another: FZD1, WNT6 [PMID 14734786].
- Found in complexes with one another: FZD1, WNT7A [PMID 14734786].
- Found in complexes with one another: FZD1, WNT7B [PMID 14734786].
- Found in complexes with one another: FZD1, WNT8A [PMID 14734786].
- Found in complexes with one another: FZD1, WNT8B [PMID 14734786].
- Found in complexes with one another: FZD1, WNT9A [PMID 14734786].
- Found in complexes with one another: FZD1, WNT9B [PMID 14734786].
- Found in complexes with one another: FZD10, GNAI1, GNB3, GNGT2 [PMID 14734786].
- Found in complexes with one another: FZD10, GNAI2, GNB5 [PMID 14734786].
- Found in complexes with one another: AGT, FZD10 [PMID 14734786].
- Found in complexes with one another: AREG, FZD10 [PMID 14734786].
- Found in complexes with one another: AVP, FZD10 [PMID 14734786].
- Found in complexes with one another: BDNF, FZD10 [PMID 14734786].
- Found in complexes with one another: BMP10, FZD10 [PMID 14734786].
- Found in complexes with one another: BMP15, FZD10 [PMID 14734786].
- Found in complexes with one another: BMP2, FZD10 [PMID 14734786].
- Found in complexes with one another: BMP3, FZD10 [PMID 14734786].
- Found in complexes with one another: BMP4, FZD10 [PMID 14734786].
- Found in complexes with one another: BMP5, FZD10 [PMID 14734786].
- Found in complexes with one another: BMP6, FZD10 [PMID 14734786].
- Found in complexes with one another: BMP7, FZD10 [PMID 14734786].
- Found in complexes with one another: BMP8B, FZD10 [PMID 14734786].
- Found in complexes with one another: BTC, FZD10 [PMID 14734786].
- Found in complexes with one another: CALCA, FZD10 [PMID 14734786].
- Found in complexes with one another: CALCB, FZD10 [PMID 14734786].
- Found in complexes with one another: CCK, FZD10 [PMID 14734786].
- Found in complexes with one another: CD40LG, FZD10 [PMID 14734786].
- Found in complexes with one another: CD80, FZD10 [PMID 14734786].
- Found in complexes with one another: CD86, FZD10 [PMID 14734786].
- Found in complexes with one another: CGA, FZD10 [PMID 14734786].
- Found in complexes with one another: CRH, FZD10 [PMID 14734786].
- Found in complexes with one another: CSF2, FZD10 [PMID 14734786].
- Found in complexes with one another: CSF3, FZD10 [PMID 14734786].
- Found in complexes with one another: CXCL8, FZD10 [PMID 14734786].
- Found in complexes with one another: DBI, FZD10 [PMID 14734786].
- Found in complexes with one another: DHH, FZD10 [PMID 14734786].
- Found in complexes with one another: DLL1, FZD10 [PMID 14734786].
- Found in complexes with one another: DLL3, FZD10 [PMID 14734786].
- Found in complexes with one another: DLL4, FZD10 [PMID 14734786].
- Found in complexes with one another: EDN1, FZD10 [PMID 14734786].
- Found in complexes with one another: EDN2, FZD10 [PMID 14734786].
- Found in complexes with one another: EDN3, FZD10 [PMID 14734786].
- Found in complexes with one another: EGF, FZD10 [PMID 14734786].
- Found in complexes with one another: EPO, FZD10 [PMID 14734786].
- Found in complexes with one another: EREG, FZD10 [PMID 14734786].
- Found in complexes with one another: FASLG, FZD10 [PMID 14734786].
- Found in complexes with one another: FGF1, FZD10 [PMID 14734786].
- Found in complexes with one another: FGF10, FZD10 [PMID 14734786].
- Found in complexes with one another: FGF11, FZD10 [PMID 14734786].
- Found in complexes with one another: FGF13, FZD10 [PMID 14734786].
- Found in complexes with one another: FGF14, FZD10 [PMID 14734786].
- Found in complexes with one another: FGF16, FZD10 [PMID 14734786].
- Found in complexes with one another: FGF17, FZD10 [PMID 14734786].
- Found in complexes with one another: FGF18, FZD10 [PMID 14734786].
- Found in complexes with one another: FGF19, FZD10 [PMID 14734786].
- Found in complexes with one another: FGF2, FZD10 [PMID 14734786].
- Found in complexes with one another: FGF20, FZD10 [PMID 14734786].
- Found in complexes with one another: FGF21, FZD10 [PMID 14734786].
- Found in complexes with one another: FGF22, FZD10 [PMID 14734786].
- Found in complexes with one another: FGF23, FZD10 [PMID 14734786].
- Found in complexes with one another: FGF3, FZD10 [PMID 14734786].
- Found in complexes with one another: FGF4, FZD10 [PMID 14734786].
- Found in complexes with one another: FGF5, FZD10 [PMID 14734786].
- Found in complexes with one another: FGF6, FZD10 [PMID 14734786].
- Found in complexes with one another: FGF7, FZD10 [PMID 14734786].
- Found in complexes with one another: FGF8, FZD10 [PMID 14734786].
- Found in complexes with one another: FGF9, FZD10 [PMID 14734786].
- Found in complexes with one another: FSHB, FZD10 [PMID 14734786].
- Found in complexes with one another: FZD10, GAL [PMID 14734786].
- Found in complexes with one another: FZD10, GAST [PMID 14734786].
- Found in complexes with one another: FZD10, GCG [PMID 14734786].
- Found in complexes with one another: FZD10, GDF10 [PMID 14734786].
- Found in complexes with one another: FZD10, GDF11 [PMID 14734786].
- Found in complexes with one another: FZD10, GDF2 [PMID 14734786].
- Found in complexes with one another: FZD10, GDF3 [PMID 14734786].
- Found in complexes with one another: FZD10, GDF5 [PMID 14734786].
- Found in complexes with one another: FZD10, GDF6 [PMID 14734786].
- Found in complexes with one another: FZD10, GDF7 [PMID 14734786].
- Found in complexes with one another: FZD10, GDF9 [PMID 14734786].
- Found in complexes with one another: FZD10, GDNF [PMID 14734786].
- Found in complexes with one another: FZD10, GH1 [PMID 14734786].
- Found in complexes with one another: FZD10, GHRH [PMID 14734786].
- Found in complexes with one another: FZD10, GIP [PMID 14734786].
- Found in complexes with one another: FZD10, GNRH1 [PMID 14734786].
- Found in complexes with one another: FZD10, GRP [PMID 14734786].
- Found in complexes with one another: FZD10, HBEGF [PMID 14734786].
- Found in complexes with one another: FZD10, HGF [PMID 14734786].
- Found in complexes with one another: FZD10, IFNA1 [PMID 14734786].
- Found in complexes with one another: FZD10, IFNA10 [PMID 14734786].
- Found in complexes with one another: FZD10, IFNA13 [PMID 14734786].
- Found in complexes with one another: FZD10, IFNA14 [PMID 14734786].
- Found in complexes with one another: FZD10, IFNA16 [PMID 14734786].
- Found in complexes with one another: FZD10, IFNA17 [PMID 14734786].
- Found in complexes with one another: FZD10, IFNA2 [PMID 14734786].
- Found in complexes with one another: FZD10, IFNA21 [PMID 14734786].
- Found in complexes with one another: FZD10, IFNA4 [PMID 14734786].
- Found in complexes with one another: FZD10, IFNA5 [PMID 14734786].
- Found in complexes with one another: FZD10, IFNA6 [PMID 14734786].
- Found in complexes with one another: FZD10, IFNA7 [PMID 14734786].
- Found in complexes with one another: FZD10, IFNA8 [PMID 14734786].
- Found in complexes with one another: FZD10, IFNB1 [PMID 14734786].
- Found in complexes with one another: FZD10, IFNG [PMID 14734786].
- Found in complexes with one another: FZD10, IFNW1 [PMID 14734786].
- Found in complexes with one another: FZD10, IGF1 [PMID 14734786].
- Found in complexes with one another: FZD10, IGF2 [PMID 14734786].
- Found in complexes with one another: FZD10, IHH [PMID 14734786].
- Found in complexes with one another: FZD10, IL10 [PMID 14734786].
- Found in complexes with one another: FZD10, IL11 [PMID 14734786].
- Found in complexes with one another: FZD10, IL12A [PMID 14734786].
- Found in complexes with one another: FZD10, IL12B [PMID 14734786].
- Found in complexes with one another: FZD10, IL13 [PMID 14734786].
- Found in complexes with one another: FZD10, IL15 [PMID 14734786].
- Found in complexes with one another: FZD10, IL16 [PMID 14734786].
- Found in complexes with one another: FZD10, IL17A [PMID 14734786].
- Found in complexes with one another: FZD10, IL18 [PMID 14734786].
- Found in complexes with one another: FZD10, IL1A [PMID 14734786].
- Found in complexes with one another: FZD10, IL1B [PMID 14734786].
- Found in complexes with one another: FZD10, IL3 [PMID 14734786].
- Found in complexes with one another: FZD10, IL4 [PMID 14734786].
- Found in complexes with one another: FZD10, IL5 [PMID 14734786].
- Found in complexes with one another: FZD10, IL6 [PMID 14734786].
- Found in complexes with one another: FZD10, IL7 [PMID 14734786].
- Found in complexes with one another: FZD10, IL9 [PMID 14734786].
- Found in complexes with one another: FZD10, INHA [PMID 14734786].
- Found in complexes with one another: FZD10, INHBA [PMID 14734786].
- Found in complexes with one another: FZD10, INHBB [PMID 14734786].
- Found in complexes with one another: FZD10, INHBC [PMID 14734786].
- Found in complexes with one another: FZD10, INHBE [PMID 14734786].
- Found in complexes with one another: FZD10, INS [PMID 14734786].
- Found in complexes with one another: FZD10, JAG1 [PMID 14734786].
- Found in complexes with one another: FZD10, JAG2 [PMID 14734786].
- Found in complexes with one another: FZD10, KITLG [PMID 14734786].
- Found in complexes with one another: FZD10, KNG1 [PMID 14734786].
- Found in complexes with one another: FZD10, LEP [PMID 14734786].
- Found in complexes with one another: FZD10, LHB [PMID 14734786].
- Found in complexes with one another: FZD10, LIF [PMID 14734786].
- Found in complexes with one another: FZD10, LTA [PMID 14734786].
- Found in complexes with one another: FZD10, MLN [PMID 14734786].
- Found in complexes with one another: FZD10, MSTN [PMID 14734786].
- Found in complexes with one another: FZD10, NDP [PMID 14734786].
- Found in complexes with one another: FZD10, NGF [PMID 14734786].
- Found in complexes with one another: FZD10, NODAL [PMID 14734786].
- Found in complexes with one another: FZD10, NPPA [PMID 14734786].
- Found in complexes with one another: FZD10, NPY [PMID 14734786].
- Found in complexes with one another: FZD10, NRG1 [PMID 14734786].
- Found in complexes with one another: FZD10, NRG2 [PMID 14734786].
- Found in complexes with one another: FZD10, NRG3 [PMID 14734786].
- Found in complexes with one another: FZD10, NRG4 [PMID 14734786].
- Found in complexes with one another: FZD10, NTF3 [PMID 14734786].
- Found in complexes with one another: FZD10, NTF4 [PMID 14734786].
- Found in complexes with one another: FZD10, OXT [PMID 14734786].
- Found in complexes with one another: FZD10, PDGFA [PMID 14734786].
- Found in complexes with one another: FZD10, PDGFB [PMID 14734786].
- Found in complexes with one another: FZD10, POMC [PMID 14734786].
- Found in complexes with one another: FZD10, PPY [PMID 14734786].
- Found in complexes with one another: FZD10, PRL [PMID 14734786].
- Found in complexes with one another: FZD10, PRLH [PMID 14734786].
- Found in complexes with one another: FZD10, PYY [PMID 14734786].
- Found in complexes with one another: FZD10, SCT [PMID 14734786].
- Found in complexes with one another: FZD10, SHH [PMID 14734786].
- Found in complexes with one another: FZD10, SST [PMID 14734786].
- Found in complexes with one another: FZD10, TAC1 [PMID 14734786].
- Found in complexes with one another: FZD10, TAC3 [PMID 14734786].
- Found in complexes with one another: FZD10, TGFA [PMID 14734786].
- Found in complexes with one another: FZD10, TGFB1 [PMID 14734786].
- Found in complexes with one another: FZD10, TGFB2 [PMID 14734786].
- Found in complexes with one another: FZD10, TGFB3 [PMID 14734786].
- Found in complexes with one another: FZD10, THPO [PMID 14734786].
- Found in complexes with one another: FZD10, TNF [PMID 14734786].
- Found in complexes with one another: FZD10, TNFSF10 [PMID 14734786].
- Found in complexes with one another: FZD10, TRH [PMID 14734786].
- Found in complexes with one another: FZD10, TSHB [PMID 14734786].
- Found in complexes with one another: FZD10, TXLNA [PMID 14734786].
- Found in complexes with one another: FZD10, VEGFA [PMID 14734786].
- Found in complexes with one another: FZD10, VEGFB [PMID 14734786].
- Found in complexes with one another: FZD10, VEGFC [PMID 14734786].
- Found in complexes with one another: FZD10, VEGFD [PMID 14734786].
- Found in complexes with one another: FZD10, VIP [PMID 14734786].
- Found in complexes with one another: FZD10, WNT1 [PMID 14734786].
- Found in complexes with one another: FZD10, WNT10A [PMID 14734786].
- Found in complexes with one another: FZD10, WNT10B [PMID 14734786].
- Found in complexes with one another: FZD10, WNT11 [PMID 14734786].
- Found in complexes with one another: FZD10, WNT16 [PMID 14734786].
- Found in complexes with one another: FZD10, WNT2 [PMID 14734786].
- Found in complexes with one another: FZD10, WNT2B [PMID 14734786].
- Found in complexes with one another: FZD10, WNT3 [PMID 14734786].
- Found in complexes with one another: FZD10, WNT3A [PMID 14734786].
- Found in complexes with one another: FZD10, WNT4 [PMID 14734786].
- Found in complexes with one another: FZD10, WNT5A [PMID 14734786].
- Found in complexes with one another: FZD10, WNT5B [PMID 14734786].
- Found in complexes with one another: FZD10, WNT6 [PMID 14734786].
- Found in complexes with one another: FZD10, WNT7A [PMID 14734786].
- Found in complexes with one another: FZD10, WNT7B [PMID 14734786].
- Found in complexes with one another: FZD10, WNT8A [PMID 14734786].
- Found in complexes with one another: FZD10, WNT8B [PMID 14734786].
- Found in complexes with one another: FZD10, WNT9A [PMID 14734786].
- Found in complexes with one another: FZD10, WNT9B [PMID 14734786].
- Found in complexes with one another: FZD2, GNAI1, GNB3, GNGT2 [PMID 14734786].
- Found in complexes with one another: FZD2, GNAI2, GNB5 [PMID 14734786].
- Found in complexes with one another: AGT, FZD2 [PMID 14734786].
- Found in complexes with one another: AREG, FZD2 [PMID 14734786].
- Found in complexes with one another: AVP, FZD2 [PMID 14734786].
- Found in complexes with one another: BDNF, FZD2 [PMID 14734786].
- Found in complexes with one another: BMP10, FZD2 [PMID 14734786].
- Found in complexes with one another: BMP15, FZD2 [PMID 14734786].
- Found in complexes with one another: BMP2, FZD2 [PMID 14734786].
- Found in complexes with one another: BMP3, FZD2 [PMID 14734786].
- Found in complexes with one another: BMP4, FZD2 [PMID 14734786].
- Found in complexes with one another: BMP5, FZD2 [PMID 14734786].
- Found in complexes with one another: BMP6, FZD2 [PMID 14734786].
- Found in complexes with one another: BMP7, FZD2 [PMID 14734786].
- Found in complexes with one another: BMP8B, FZD2 [PMID 14734786].
- Found in complexes with one another: BTC, FZD2 [PMID 14734786].
- Found in complexes with one another: CALCA, FZD2 [PMID 14734786].
- Found in complexes with one another: CALCB, FZD2 [PMID 14734786].
- Found in complexes with one another: CCK, FZD2 [PMID 14734786].
- Found in complexes with one another: CD40LG, FZD2 [PMID 14734786].
- Found in complexes with one another: CD80, FZD2 [PMID 14734786].
- Found in complexes with one another: CD86, FZD2 [PMID 14734786].
- Found in complexes with one another: CGA, FZD2 [PMID 14734786].
- Found in complexes with one another: CRH, FZD2 [PMID 14734786].
- Found in complexes with one another: CSF2, FZD2 [PMID 14734786].
- Found in complexes with one another: CSF3, FZD2 [PMID 14734786].
- Found in complexes with one another: CXCL8, FZD2 [PMID 14734786].
- Found in complexes with one another: DBI, FZD2 [PMID 14734786].
- Found in complexes with one another: DHH, FZD2 [PMID 14734786].
- Found in complexes with one another: DLL1, FZD2 [PMID 14734786].
- Found in complexes with one another: DLL3, FZD2 [PMID 14734786].
- Found in complexes with one another: DLL4, FZD2 [PMID 14734786].
- Found in complexes with one another: EDN1, FZD2 [PMID 14734786].